Pathway: GMP biosynthesis
Organism: Burkholderia ambifaria (strain ATCC BAA-244 / DSM 16087 / CCUG 44356 / LMG 19182 / AMMD) (Burkholderia cepacia (strain AMMD))

Class: Purine metabolism

Sub-pathway: GMP from XMP (L-Gln route)
Step 1 of 1: GMP synthase [glutamine-hydrolyzing], gene guaA (Bamb_2022), UniProt Q0BE45, EC 6.3.5.2
  XMP + L-glutamine + ATP + H2O = GMP + L-glutamate + AMP + diphosphate + 2 H(+) [RHEA:11680]
  Evidence for the pathway: by sequence model
